Pathway figure: Viral tropism for the testis and sexual transmission
Paper: Viral tropism for the testis and sexual transmission. Fei Wang, et al. Front Immunol. 2022;13:1040172. PMC9682072, F3
Possible Homo sapiens genes, matched automatically to the figure's text: TLR4, TLR3, TLR2, TLR5, TLR6, MYD88, IRF3, SOCS1, CXCL10, STAM, GAS6, ISG15, MX1, CGAS

Caption: Schematic of the innate immune signaling pathways in Leydig cells. Various toll-like receptors (TLRs), except for TLR3 and TLR4, initiate the MyD88-dependent signaling pathway. TLR3 initiates the TRIF-dependent pathway, whereas TLR4 initiates both MyD88- and TRIF-dependent pathways. The MyD88-dependent pathway induces the expression of proinflammatory cytokines (TNF-α, IL-6) and chemokines (MCP-1, CXCL10) through activation of NF-κB and AP-1. The TRIF-dependent pathway induces the expression of proinflammatory cytokines, chemokines, and type 1 interferons (IFN-α and IFN-β) via the activation of NF-κB and IRF3. Cytosolic RNA sensors RIG-I and MDA5 initiate innate antiviral responses through the activation of IPS-1 located on the outer membrane of the mitochondria. The IPS-1-dependent pathway induces the expression of proinflammatory cytokines and chemokines through NF-κB activation and also induces the expression of type 1 interferons through IRF3 activation. DNA sensors p204, cGAS, and DAI trigger antiviral responses through the activation of STING localized in the endoplasmic reticulum. The STING-dependent signaling pathway predominantly induces type 1 interferon expression. Type 1 interferons induce the expression of the antiviral proteins, including ISG15, OAS1, and MX1, in autocrine and paracrine manners. Tyro3, Axl and Mer receptor tyrosine kinases (TAM) can be activated by their common ligand Gas6, which initiates signaling pathway to induce the expression of SOCS1/3, and SOCS1/3 inhibit IFN-triggered antiviral responses. AP-1, activator protein 1; cGAS, cyclic GMP-AMP synthase; CXCL10, C-X-C motif chemokine ligand 10; DAI, DNA-dependent activator of IFN regulatory factors; Gas6, growth-arrest-specific gene 6; IL-6, interleukin-6; IPS-1, IFN-β promoter stimulator 1; IRF3, interferon regulatory factor 3; JNK, Jun amino-terminal kinase; ISG15, IFN-stimulating gene 15; MCP-1, monocyte chemotactic protein 1; MDA5, melanoma differentiation-associated protein 5; MX1, MX GTPase 1; MyD88, myeloid differentiation protein 88; NEMO, NF-κB-essential modulator; IKK, IκB kinase; NF-κB, nuclear factor kappa B; OAS1, 2’5’-oligoadenylate synthetase 1; p204, IFN-inducible protein in mouse; RIG-I, retinoic acid-inducible gene I; SOCS, suppressor of cytokine signaling; STING, stimulator of IFN gene; TRIF, toll/IL-1R domain-containing adaptor inducing IFN-β; TAK1, Transforming-growth-factor-beta-activated kinase; TNF-α, tumor necrosis factor-α.
